EC 2.3.1.41: beta-ketoacyl-[acyl-carrier-protein] synthase I (BRENDA) (part 4 of 4)

Protein in Cocos nucifera: KASI (V9N3I8) [Yuan 2015a, Yuan 2015b]
Natural substrates and products in Cocos nucifera: an acyl-[acyl-carrier protein] + a malonyl-[acyl-carrier protein] -> a 3-oxoacyl-[acyl-carrier protein] + CO2 + an [acyl-carrier protein] [Yuan 2015b]
Substrates and products in Cocos nucifera: the enzyme has a preference for catalyzing the elongation of C4:0 to C14:0 on acyl-carrier protein [Yuan 2015b]
Source tissue in Cocos nucifera: endosperm (enzyme expression is most substantial in the endosperm at 8 and 15 months) [Yuan 2015a]; fruit [Yuan 2015a]; leaf (enzyme expression in leaf is about 40% of the level in the endosperm) [Yuan 2015a]; tissue-specific enzyme expression analysis by quantitative real-time PCR [Yuan 2015a]; seed [Yuan 2015a]; endosperm (highest expression in developing endosperm at 8 and 15 months) [Yuan 2015b]; leaf (leaf expression is around 40% of the expression level in the endosperm) [Yuan 2015b]
Cloning in Cocos nucifera: gene KASI, DNA and amino acid sequence determination and analysis, sequence comparison, quantitative real-time PCR enzyme expression analysis, recombinant overexpression in transgenic Nicotiana tabacum plants under the control of the seed-specific napin promoter, leading to an increase in short-chain and medium-chain fatty acids from C6:0 to C16:0 compared with untransformed plants. CocoKASI transcript expression varies about 100fold between transgenic plants, with eight plants exhibiting detectable levels of CocoKASI expression [Yuan 2015a]; expressed in Nicotiana tabacum [Yuan 2015b]
Names used in Cocos nucifera: beta-ketoacyl-ACP synthase I [Yuan 2015a]; KasI [Yuan 2015a, Yuan 2015b]; beta-ketoacyl-acyl-ACP synthase I [Yuan 2015b]

Protein in Brucella melitensis: fabB (Q2YQQ9) [Patterson 2020]
Natural substrates and products in Brucella melitensis: an acyl-[acyl-carrier protein] + a malonyl-[acyl-carrier protein] -> a 3-oxoacyl-[acyl-carrier protein] + CO2 + an [acyl-carrier protein] [Patterson 2020]
Inhibitors (-) in Brucella melitensis: (5-thiophen-2-ylisoxazol-3-yl)methanol [Patterson 2020]; 7-hydroxycoumarin [Patterson 2020]; cerulenin [Patterson 2020]; platencin [Patterson 2020]; platensimycin [Patterson 2020]; thiolactomycin [Patterson 2020]
Subunits in Brucella melitensis: homodimer (x-ray crystallography) [Patterson 2020]
Crystal structure in Brucella melitensis: enzyme in complex with platencin, 7-hydroxycoumarin, and (5-thiophen-2-ylisoxazol-3-yl)methanol, using 20% (w/v) PEG 3350, 100 mM bis-Tris propane pH 8.5, 200 mM sodium malonate [Patterson 2020]
Cloning in Brucella melitensis: expressed in Escherichia coli Rosetta BL21 (DE3)R3 cells [Patterson 2020]
Purification in Brucella melitensis: Ni-NTA affinity column chromatography and gel filtration [Patterson 2020]
Names used in Brucella melitensis: beta-ketoacyl ACP synthase I [Patterson 2020]; FabB [Patterson 2020]; KAS I [Patterson 2020]

Protein in Bacillus subtilis: genes fabH1 and fabH2, 2 synthase III isozymes [Choi 2000]
Natural substrates and products in Bacillus subtilis: acyl-[acyl-carrier protein] + malonyl-[acyl-carrier protein] -> 3-oxoacyl-[acyl-carrier protein] + CO2 + [acyl-carrier protein] (initiation of fatty acid biosynthesis with acetyl-CoA as a primer, overview substrate specificity) [Choi 2000]
Substrates and products in Bacillus subtilis: synthase III isozymes also utilize iso- and anteiso-branched-chain acyl-CoA primers as substrates [Choi 2000]; saturated acyl-[acyl-carrier protein] + malonyl-[acyl-carrier protein] -> 3-oxoacyl-[acyl-carrier protein] + CO2 + [acyl-carrier protein] (substrate specificity, overview) [Choi 2000]
Subunits in Bacillus subtilis: x * 42700, FabH1, SDS-PAGE [Choi 2000]; x * 39800, FabH2, SDS-PAGE [Choi 2000]
Molecular weight in Bacillus subtilis: amino acid sequence alignment [Choi 2000]; 39800 Da (x * 39800, FabH2, SDS-PAGE) [Choi 2000]; 42700 Da (x * 42700, FabH1, SDS-PAGE) [Choi 2000]
pH optimum in Bacillus subtilis: 7 (assay at) [Choi 2000]
Temperature optimum in Bacillus subtilis: 37 °C (assay at) [Choi 2000]
Cloning in Bacillus subtilis: expression of His-tagged FabH1 and FabH2 in Escherichia coli INValphaF' [Choi 2000]
Purification in Bacillus subtilis: recombinant His-tagged proteins FabH1 and FabH2 from E. coli [Choi 2000]

Protein in Coriandrum sativum: seed plastid-specific isoform with similarities to synthase I type [Mekhedov 2001]
Reaction and mechanism in Coriandrum sativum: an acyl-[acyl-carrier protein] + a malonyl-[acyl-carrier protein] = a 3-oxoacyl-[acyl-carrier protein] + CO2 + an [acyl-carrier protein] (active site cysteine) [Mekhedov 2001]
Natural substrates and products in Coriandrum sativum: 4-hexadecenoyl-[acyl-carrier protein] + malonyl-[acyl-carrier protein] -> 3-oxo-6-octadecenoyl-[acyl-carrier protein] + CO2 + [acyl-carrier protein] (reaction is part of petroselinic acid biosynthesis, synthase IV) [Mekhedov 2001]
Substrates and products in Coriandrum sativum: 4-hexadecenoyl-[acyl-carrier protein] + malonyl-[acyl-carrier protein] -> 3-oxo-6-octadecenoyl-[acyl-carrier protein] + CO2 + [acyl-carrier protein] (best substrate, highly specific for) [Mekhedov 2001]; hexadecanoyl-[acyl-carrier protein] + malonyl-[acyl-carrier protein] -> 3-oxooctadecanoyl-[acyl-carrier protein] + CO2 + [acyl-carrier protein] [Mekhedov 2001]
Inhibitors (-) in Coriandrum sativum: cerulenin (strong) [Mekhedov 2001]
Localisation in Coriandrum sativum: chloroplast [Mekhedov 2001]
Source tissue in Coriandrum sativum: seed (germinating) [Mekhedov 2001]; seed (specific isoform) [Mekhedov 2001]
Molecular weight in Coriandrum sativum: amino acid sequence alignment [Mekhedov 2001]
pH optimum in Coriandrum sativum: 7.5 (assay at) [Mekhedov 2001]
Cloning in Coriandrum sativum: construction of a cDNA library from developing seeds, DNA sequence analysis, expression as His-tagged enzyme in Escherichia coli [Mekhedov 2001]
Purification in Coriandrum sativum: recombinant His-tagged seed-specific isoform from E. coli [Mekhedov 2001]

Protein in Oryza sativa: subsp. indica cv. Kasalath [Ding 2015]
Function in Oryza sativa: malfunction (OsKASI deficiency results in reduced fertility and a remarkable change in fatty acid composition and contents in roots and seeds) [Ding 2015]; the short root phenotype in OskasI is controlled by a single recessive nuclear gene [Ding 2015]; physiological function (The enzyme shows involvement in fatty acid synthesis that plays a critical role in root development of rice) [Ding 2015]
Localisation in Oryza sativa: chloroplast [Ding 2015]
Source tissue in Oryza sativa: enzyme OsKASI is ubiquitously expressed in various tissues throughout the plant [Ding 2015]; root [Ding 2015]; seed [Ding 2015]
Variants in Oryza sativa: construction of a mutant hybrid gene OskasI from of subssp. indica and japonica, that results in a short root phenotype [Ding 2015]
Cloning in Oryza sativa: genes from hybrid of subssp. indica and japonica, and wild-type subsp. indica cv. Kasalath, DNA and amino acid sequenc determination and analysis, recombinant expression in rice plants using Agrobacterium tumefaciens transfection method [Ding 2015]
Names used in Oryza sativa: 3-oxoacyl-[acyl-carrier-protein] synthase [Ding 2015]; beta-ketoacyl-[acyl carrier protein] synthase I [Ding 2015]; OsKASI [Ding 2015]

Protein in Jatropha curcas: studied in [Xiong 2017]
Natural substrates and products in Jatropha curcas: an acyl-[acyl-carrier protein] + a malonyl-[acyl-carrier protein] -> a 3-oxoacyl-[acyl-carrier protein] + CO2 + an [acyl-carrier protein] [Xiong 2017]
Function in Jatropha curcas: physiological function (the enzyme plays a universal role in regulating fatty acid biosynthesis, growth, and development) [Xiong 2017]
Localisation in Jatropha curcas: plastid [Xiong 2017]
Source tissue in Jatropha curcas: flower [Xiong 2017]; leaf [Xiong 2017]; root [Xiong 2017]; seed (most strongly expressed in filling stage seeds) [Xiong 2017]
Cloning in Jatropha curcas: expressed in an Arabidopsis thaliana kasI mutant [Xiong 2017]
Names used in Jatropha curcas: beta-ketoacyl-acyl carrier protein synthase I [Xiong 2017]; KASI-1 (isoform) [Xiong 2017]; KASI-2 (isoform) [Xiong 2017]

Protein in Hordeum vulgare: cv. Bonus [Siggaard-Andersen 1991]
Substrates and products in Hordeum vulgare: saturated acyl-[acyl-carrier protein] + malonyl-[acyl-carrier protein] -> 3-oxoacyl-[acyl-carrier protein] + CO2 + [acyl-carrier protein] [Siggaard-Andersen 1991]
Localisation in Hordeum vulgare: chloroplast (stroma) [Siggaard-Andersen 1991]
Source tissue in Hordeum vulgare: leaf [Siggaard-Andersen 1991]
Subunits in Hordeum vulgare: dimer (2 * 45000, SDS-PAGE) [Siggaard-Andersen 1991]; dimer (2 * 46000, alpha2, synthase I, SDS-PAGE) [Siggaard-Andersen 1991]
Molecular weight in Hordeum vulgare: 45000 Da (2 * 45000, SDS-PAGE) [Siggaard-Andersen 1991]; 46000 Da (2 * 46000, alpha2, synthase I, SDS-PAGE) [Siggaard-Andersen 1991]; 90000 Da (gel filtration) [Siggaard-Andersen 1991]
Cloning in Hordeum vulgare: cDNA cloned into lambda2AB-II [Siggaard-Andersen 1991]
Purification in Hordeum vulgare: 3 proteins alpha2, alpha,beta and beta2 [Siggaard-Andersen 1991]

Protein in Helianthus annuus: studied in [Salas 2005]
Natural substrates and products in Helianthus annuus: an acyl-[acyl-carrier protein] + malonyl-[acyl-carrier protein] -> a 3-oxoacyl-[acyl-carrier protein] + CO2 + [acyl-carrier protein] (the endoplasmic reticulum enzyme is involved in synthesis of very long chain fatty acids) [Salas 2005]
Substrates and products in Helianthus annuus: an acyl-[acyl-carrier protein] + malonyl-[acyl-carrier protein] -> a 3-oxoacyl-[acyl-carrier protein] + CO2 + [acyl-carrier protein] (KCS-I displays a preference for 20:0-CoA, substrate specificity, overview) [Salas 2005]
Inhibitors (-) in Helianthus annuus: the enzyme shows strong substrate inhibition [Salas 2005]
Localisation in Helianthus annuus: endoplasmic reticulum membrane [Salas 2005]; microsome [Salas 2005]
Source tissue in Helianthus annuus: kernel [Salas 2005]
pH optimum in Helianthus annuus: 6-7.5 [Salas 2005]
Purification in Helianthus annuus: native enzyme from kernel microsomes, solubilization and separation from KAS II by treatment with Triton X-100 and anion exchange chromatography [Salas 2005]
Names used in Helianthus annuus: beta-ketoacyl-CoA synthase-I [Salas 2005]; KCSI [Salas 2005]

Protein in Haemophilus influenzae: studied in [Khandekar 2001]
Reaction and mechanism in Haemophilus influenzae: an acyl-[acyl-carrier protein] + a malonyl-[acyl-carrier protein] = a 3-oxoacyl-[acyl-carrier protein] + CO2 + an [acyl-carrier protein] (synthaseIII/FabH: His-Asn-Cys catalytic triad) [Khandekar 2001]
Substrates and products in Haemophilus influenzae: acetyl-CoA + malonyl-[acyl-carrier protein] -> acetoacyl-[acyl-carrier protein] + CO2 + CoA [Khandekar 2001]; saturated acyl-[acyl-carrier protein] + malonyl-[acyl-carrier protein] -> 3-oxoacyl-[acyl-carrier protein] + CO2 + [acyl-carrier protein] (substrate specificity, overview) [Khandekar 2001]
Inhibitors (-) in Haemophilus influenzae: cerulenin [Khandekar 2001]; SB418011 [Khandekar 2001]; thiolactomycin [Khandekar 2001]
Molecular weight in Haemophilus influenzae: amino acid sequence alignment [Khandekar 2001]
Cloning in Haemophilus influenzae: expression as His-tagged protein in Escherichia coli [Khandekar 2001]
Purification in Haemophilus influenzae: recombinant His-tagged protein from E. coli [Khandekar 2001]

Protein in Cuphea lanceolata: synthase IV [Schutt 2002]
Natural substrates and products in Cuphea lanceolata: acyl-[acyl-carrier protein] + malonyl-[acyl-carrier protein] -> 3-oxoacyl-[acyl-carrier protein] + CO2 + [acyl-carrier protein] (key enzyme for regulation of medium-chain fatty acid synthesis in seeds) [Schutt 2002]
Substrates and products in Cuphea lanceolata: decanoyl-[acyl-carrier protein] + malonyl-[acyl-carrier protein] -> dodecanoyl-[acyl-carrier protein] + CO2 + [acyl-carrier protein] (synthase IV) [Schutt 2002]; saturated acyl-[acyl-carrier protein] + malonyl-[acyl-carrier protein] -> 3-oxoacyl-[acyl-carrier protein] + CO2 + [acyl-carrier protein] (substrate specificity, overview) [Schutt 2002]; saturated acyl-[acyl-carrier protein] + malonyl-[acyl-carrier protein] -> 3-oxoacyl-[acyl-carrier protein] + CO2 + [acyl-carrier protein] (preference for medium-chain length [acyl-carrier-protein]-substrates, synthase IV) [Schutt 2002]
Inhibitors (-) in Cuphea lanceolata: cerulenin (synthase IV) [Schutt 2002]
KM in Cuphea lanceolata: 0.0031 mM for decanoyl-[acyl-carrier protein] (synthase IV) [Schutt 2002]
Source tissue in Cuphea lanceolata: seed (embryo) [Schutt 2002]
Cloning in Cuphea lanceolata: expression of His-tagged synthase IV in Escherichia coli BL21 (DE3) [Schutt 2002]
Purification in Cuphea lanceolata: recombinant His-tagged synthase IV from E. coli [Schutt 2002]

Protein in Trypanosoma brucei: 28H13.305 (Q586W9) (mitochondrial beta-ketoacyl synthase; ssp. brucei, strain 427, procyclic trypanosomes) [Stephens 2007]
Natural substrates and products in Trypanosoma brucei: the organism, with the unusual lipid metabolism of the trypanosome, uses a microsomal elongase pathway, ELO, for de novo fatty acid synthesis, a second FAS pathway with a type II synthase is localized to the mitochondrion and is essential for bloodstream and procyclic life cycle stages of the parasite, in vivo precursors of mitochondrial fatty acid synthesis, overview [Stephens 2007]
Substrates and products in Trypanosoma brucei: octanoate, the precursor for lipoic acid synthesis, is also produced by the mitochondrial FAS [Stephens 2007]
Localisation in Trypanosoma brucei: microsome (enzyme in the fatty acid synthase complex) [Stephens 2007]; mitochondrion (enzyme in the elongase complex) [Stephens 2007]
Variants in Trypanosoma brucei: construction of FAS or ELO enzyme-deficient mutant strains by RNA interference or gene disruption, ACP depletion by RNAi or gene knockout reduces lipoic acid levels and drastically decreases protein lipoylation [Stephens 2007]
pH optimum in Trypanosoma brucei: 7.5 (assay at) [Stephens 2007]
Temperature optimum in Trypanosoma brucei: 37 °C (assay at) [Stephens 2007]
Names used in Trypanosoma brucei: beta-ketoacyl-ACP synthase [Stephens 2007]; elongase [Stephens 2007]

Protein in Streptomyces peucetius: synthase III-like activity [Bao 1999]
Reaction and mechanism in Streptomyces peucetius: an acyl-[acyl-carrier protein] + a malonyl-[acyl-carrier protein] = a 3-oxoacyl-[acyl-carrier protein] + CO2 + an [acyl-carrier protein] (acetylation of the synthase III-like polyketid synthase at Ser118) [Bao 1999]
Substrates and products in Streptomyces peucetius: propionyl-[acyl-carrier protein] + malonyl-[acyl-carrier protein] -> beta-ketopentanoyl-[acyl-carrier protein] + CO2 + [acyl-carrier protein] (absolutely specific for) [Bao 1999]
Subunits in Streptomyces peucetius: monomer (1 * 38000, synthase III-like polyketid synthase, SDS-PAGE) [Bao 1999]
Molecular weight in Streptomyces peucetius: 38000 Da (synthase III-like polyketid synthase, gel filtration, amino acid sequence determination) [Bao 1999]
Cloning in Streptomyces peucetius: expression of synthase III-like polyketid synthase in Streptomyces lividans [Bao 1999]
Purification in Streptomyces peucetius: synthase III-like polyketid synthase recombinant from Streptomyces lividans [Bao 1999]
Names used in Streptomyces peucetius: DpsC [Bao 1999]; gene DpsC, encoding apolyketide synthase, exhibits also beta-keto-[acyl-carrier-protein] synthase III activity, which is restricted for propionyl-[acyl-carrier-protein] as the only [acyl-carrier-protein]-substrate [Bao 1999]

Protein in Allium ampeloprasum: synthase II [Domergue 2000]
Substrates and products in Allium ampeloprasum: palmitoyl-[acyl-carrier protein] + malonyl-CoA -> 3-oxostearoyl-[acyl-carrier protein] + CO2 + CoA [Domergue 2000]; saturated acyl-[acyl-carrier protein] + malonyl-[acyl-carrier protein] -> 3-oxoacyl-[acyl-carrier protein] + CO2 + [acyl-carrier protein] (product: synthase II, parenchyma and lamina epidermis: palmitoyl-[acyl-carrier-protein] is the only product, sheath epidermis: acyl-[acyl-carrier-protein] up to C22 chain length) [Domergue 2000]; stearoyl-[acyl-carrier protein] + malonyl-CoA -> 3-oxoeicosanoyl-[acyl-carrier protein] + CO2 + CoA (only in sheath epidermis) [Domergue 2000]
Inhibitors (-) in Allium ampeloprasum: cerulenin (synthase II, moderate) [Domergue 2000]
Source tissue in Allium ampeloprasum: epidermis (sheath and lamina, and underlying parenchyma) [Domergue 2000]; leaf [Domergue 2000]
pH optimum in Allium ampeloprasum: 8 (assay at) [Domergue 2000]
Names used in Allium ampeloprasum: KAS [Domergue 2000]

Protein in Clostridium kluyveri: studied in [Vagelos 1973]
Natural substrates and products in Clostridium kluyveri: acyl-[acyl-carrier protein] + malonyl-[acyl-carrier protein] -> 3-oxoacyl-[acyl-carrier protein] + CO2 + [acyl-carrier protein] (part of non-associated fatty acid synthase system of plants and prokaryotes) [Vagelos 1973]; acyl-[acyl-carrier protein] + malonyl-[acyl-carrier protein] -> 3-oxoacyl-[acyl-carrier protein] + CO2 + [acyl-carrier protein] (responsible for chain elongation during de novo fatty acid synthesis) [Vagelos 1973]
Substrates and products in Clostridium kluyveri: cis-mono-unsaturated acyl-[acyl-carrier protein] + malonyl-[acyl-carrier protein] -> cis-mono-unsaturated 3-oxoacyl-[acyl-carrier protein] + CO2 + [acyl-carrier protein] [Vagelos 1973]; saturated acyl-[acyl-carrier protein] + malonyl-[acyl-carrier protein] -> 3-oxoacyl-[acyl-carrier protein] + CO2 + [acyl-carrier protein] [Vagelos 1973]
Inhibitors (-) in Clostridium kluyveri: N-ethylmaleimide (no inhibition of malonyl-[acyl-carrier-protein]-decarboxylation) [Vagelos 1973]
Subunits in Clostridium kluyveri: vertebrates, yeast and Mycobacteria fatty acid synthetases contain all individual activities on one or two multifunctional polypeptide chains, plant, Escherichia coli and other prokaryotic fatty acid synthases are non-associated systems of individual enzymes [Vagelos 1973]
Names used in Clostridium kluyveri: in vertebrates, yeast and Mycobacteria beta-ketoacyl synthase activity is a domain of the multifunctional polypeptide chains of fatty acid synthase EC 2.3.1.85 and EC 2.3.1.86 [Vagelos 1973]

Protein in Petroselinum crispum: studied in [Schuz 1982]
Substrates and products in Petroselinum crispum: acetyl-[acyl-carrier protein] + malonyl-[acyl-carrier protein] -> acetoacyl-[acyl-carrier protein] + CO2 + [acyl-carrier protein] [Schuz 1982]; saturated acyl-[acyl-carrier protein] + malonyl-[acyl-carrier protein] -> 3-oxoacyl-[acyl-carrier protein] + CO2 + [acyl-carrier protein] [Schuz 1982]
Specific activity in Petroselinum crispum: 8.04 µmol/min/mg (partially purified enzyme) [Schuz 1982]
Source tissue in Petroselinum crispum: cell suspension culture [Schuz 1982]
Molecular weight in Petroselinum crispum: 70000 Da (about, gel filtration) [Schuz 1982]
Temperature optimum in Petroselinum crispum: 30 °C (assay at) [Schuz 1982]
Purification in Petroselinum crispum: partial [Schuz 1982]

Protein in Xanthomonas oryzae pv. oryzae: studied in [Doan 2011]
Subunits in Xanthomonas oryzae pv. oryzae: x * 44000, His-tagged protein, SDS-PAGE [Doan 2011]
Molecular weight in Xanthomonas oryzae pv. oryzae: 44000 Da (x * 44000, His-tagged protein, SDS-PAGE) [Doan 2011]
Crystal structure in Xanthomonas oryzae pv. oryzae: hanging-drop vapour-diffusion method, ammonium sulfate [Doan 2011]
Cloning in Xanthomonas oryzae pv. oryzae: His-tagged protein expressed in Escherichia coli BL21(DE3) [Doan 2011]
Purification in Xanthomonas oryzae pv. oryzae: immobilized metal ion affinity chromatography (Ni2+), anion-exchange chromatography [Doan 2011]
Names used in Xanthomonas oryzae pv. oryzae: beta-ketoacyl-ACP synthase I [Doan 2011]; beta-ketoacyl-acyl carrier protein synthase I [Doan 2011]

Protein in Euglena gracilis: Z [Hendren 1980]
Substrates and products in Euglena gracilis: saturated acyl-[acyl-carrier protein] + malonyl-[acyl-carrier protein] -> 3-oxoacyl-[acyl-carrier protein] + CO2 + [acyl-carrier protein] [Hendren 1980]
Specific activity in Euglena gracilis: 3.22 µmol/min/mg [Hendren 1980]
Localisation in Euglena gracilis: chloroplast [Hendren 1980]
Molecular weight in Euglena gracilis: 118000 Da (gel filtration) [Hendren 1980]
Temperature optimum in Euglena gracilis: 35 °C (assay at) [Hendren 1980]
Stability in Euglena gracilis: freezing and thawing inactivates [Hendren 1980]

Protein in Carthamus tinctorius: safflower [Shimakata 1982a, Shimakata 1983a]
Substrates and products in Carthamus tinctorius: saturated acyl-[acyl-carrier protein] + malonyl-[acyl-carrier protein] -> 3-oxoacyl-[acyl-carrier protein] + CO2 + [acyl-carrier protein] [Shimakata 1982a, Shimakata 1983a]
Inhibitors (-) in Carthamus tinctorius: cerulenin [Shimakata 1982a]
Specific activity in Carthamus tinctorius: fatty acid synthase activity, malonyl-CoA incorporation [Shimakata 1983a]
Source tissue in Carthamus tinctorius: seed (germinating) [Shimakata 1982a, Shimakata 1983a]; leaf [Shimakata 1983a]

Protein in Escherichia coli B / ATCC 11303: B [D'Agnolo 1975b]
Substrates and products in Escherichia coli B / ATCC 11303: acetyl-[acyl-carrier protein] + malonyl-[acyl-carrier protein] <=> acetoacyl-[acyl-carrier protein] + CO2 + [acyl-carrier protein] [D'Agnolo 1975b]; cis-9-hexadecenoyl-[acyl-carrier protein] + malonyl-[acyl-carrier protein] <=> 3-oxo-cis-11-octadecanoyl-[acyl-carrier protein] + CO2 + [acyl-carrier protein] (poor substrate, synthase I) [D'Agnolo 1975b]; cis-mono-unsaturated acyl-[acyl-carrier protein] + malonyl-[acyl-carrier protein] -> cis-mono-unsaturated 3-oxoacyl-[acyl-carrier protein] + CO2 + [acyl-carrier protein] (from C-10 to C-16, e.g. cis-5-decenoyl-[acyl-carrier-protein], cis-5-dodecenoyl-[acyl-carrier-protein], cis-7-tetradecenoyl-[acyl-carrier-protein], cis-9-hexenoyl-[acyl-carrier-protein], i.e. palmitoleoyl-[acyl-carrier-protein], poor substrates) [D'Agnolo 1975b]; synthase I and II have nearly the same substrate specificity [D'Agnolo 1975b]; saturated acyl-[acyl-carrier protein] + malonyl-[acyl-carrier protein] <=> 3-oxoacyl-[acyl-carrier protein] + CO2 + [acyl-carrier protein] (substrate specificity, overview) [D'Agnolo 1975b]

Protein in Brassica juncea: studied in [Shimakata 1983a]
Substrates and products in Brassica juncea: saturated acyl-[acyl-carrier protein] + malonyl-[acyl-carrier protein] -> 3-oxoacyl-[acyl-carrier protein] + CO2 + [acyl-carrier protein] [Shimakata 1983a]
Source tissue in Brassica juncea: leaf [Shimakata 1983a]; seed (germinating) [Shimakata 1983a]

Protein in Cuphea lutea / Pisum sativum: studied in [Shimakata 1983a]
Substrates and products in Cuphea lutea / Pisum sativum: saturated acyl-[acyl-carrier protein] + malonyl-[acyl-carrier protein] -> 3-oxoacyl-[acyl-carrier protein] + CO2 + [acyl-carrier protein] [Shimakata 1983a]
Specific activity in Cuphea lutea / Pisum sativum: fatty acid synthase activity, malonyl-CoA incorporation [Shimakata 1983a]
Source tissue in Cuphea lutea / Pisum sativum: leaf [Shimakata 1983a]

Protein in Euglena gracilis Z: Z [Hendren 1980]
Substrates and products in Euglena gracilis Z: saturated acyl-[acyl-carrier protein] + malonyl-[acyl-carrier protein] -> 3-oxoacyl-[acyl-carrier protein] + CO2 + [acyl-carrier protein] [Hendren 1980]

Protein in Lactococcus lactis: sp. lactis IL1403 [Lai 2003]
Variants in Lactococcus lactis: in-frame deletion of enzyme active site region, mutant strain retains about 10% enzymic activity and fails to grow in the absence of supplementation with exogenous long-chain fatty acids. Mutant requires only long-chain unsaturated fatty acids, no saturated fatty acids [Lai 2003]

Protein in Mycobacterium tuberculosis H37Rv: kasA (P9WQD9) [Jayaraman 2019]
Natural substrates and products in Mycobacterium tuberculosis H37Rv: an acyl-[acyl-carrier protein] + a malonyl-[acyl-carrier protein] -> a 3-oxoacyl-[acyl-carrier protein] + CO2 + an [acyl-carrier protein] [Jayaraman 2019]

Protein in Brucella melitensis 2308: fabB (Q2YQQ9) [Patterson 2020]
Natural substrates and products in Brucella melitensis 2308: an acyl-[acyl-carrier protein] + a malonyl-[acyl-carrier protein] -> a 3-oxoacyl-[acyl-carrier protein] + CO2 + an [acyl-carrier protein] [Patterson 2020]

References:
[Shimakata 1982a] Shimakata, T.; Stumpf, P.K. The procaryotic nature of the fatty acid synthetase of developing Carthamus tinctorius L. (Safflower) seeds (1982), Arch. Biochem. Biophys., 217, 144-154.
[Shimakata 1983a] Shimakata, T.; Stumpf, P.K. The purification and function of acetyl coenzyme A:acyl carrier protein transacylase (1983), J. Biol. Chem., 258, 3592-3598.
[Hendren 1980] Hendren, R.W.; Bloch, K. Fatty acid synthetases from Euglena gracilis. Separation of component activities of the ACP-dependent fatty acid synthetase and partial purification of the beta-ketoacyl-ACP synthetase (1980), J. Biol. Chem., 255, 1504-1508.
[Vagelos 1973] Vagelos, R.P. Acyl group transfer (acyl carrier protein) (1973), The Enzymes, 3rd Ed. (Boyer, P. D. , ed. ), 8, 155-199.
[D'Agnolo 1975b] D'Agnolo, G.; Rosenfeld, I.S.; Vagelos, P.R. Multiple forms of beta-ketoacyl-acyl carrier protein synthetase in Escherichia coli (1975), J. Biol. Chem., 250, 5289-5294.
[Schuz 1982] Schuz, R.; Ebel, J.; Hahlbrock, K. Partial purification of beta-ketoacyl-acyl acrrier protein synthase from a higher plant (1982), FEBS Lett., 140, 207-209.
[Siggaard-Andersen 1991] Siggaard-Andersen, M.; Kauppinen, S.; von Wettstein-Knowles, P. Primary structure of a cerulenin-binding beta-ketoacyl-[acyl carrier protein] synthase from barley chloroplasts (1991), Proc. Natl. Acad. Sci. USA, 88, 4114-4118.
[Bao 1999] Bao, W.; Sheldon, P.J.; Hutchinson, C.R. Purification and properties of the Streptomyces peucetius DpsC beta-ketoacyl:acyl carrier protein synthase III that specifies the propionate-starter unit for type II polyketide biosynthesis (1999), Biochemistry, 38, 9752-9757.
[Domergue 2000] Domergue, F.; Post-Beittenmiller, D. Biochemical characterization of 3-ketoacyl-acyl carrier protein synthase II from leek epidermis (2000), Biochem. Soc. Trans., 28, 610-613.
[Choi 2000] Choi, K.H.; Heath, R.J.; Rock, C.O. beta-ketoacyl-acyl carrier protein synthase III (FabH) is a determining factor in branched-chain fatty acid biosynthesis (2000), J. Bacteriol., 182, 365-370.
[Khandekar 2001] Khandekar, S.S.; Gentry, D.R.; Van Aller, G.S.; Warren, P.; Xiang, H.; Silverman, C.; Doyle, M.L.; Chambers, P.A.; Konstantinidis, A.K.; Brandt, M.; Daines, R.A.; Lonsdale, J.T. Identification, substrate specificity, and inhibition of the Streptococcus pneumoniae beta-ketoacyl-acyl carrier protein synthase III (FabH) (2001), J. Biol. Chem., 276, 30024-30030.
[Schutt 2002] Schutt, B.S.; Abbadi, A.; Loddenkotter, B.; Brummel, M.; Spener, F. beta-Ketoacyl-acyl carrier protein synthase IV: a key enzyme for regulation of medium-chain fatty acid synthesis in Cuphea lanceolata seeds (2002), Planta, 215, 847-854.
[Mekhedov 2001] Mekhedov, S.; Cahoon, E.B.; Ohlrogge, J. An unusual seed-specific 3-ketoacyl-ACP synthase associated with the biosynthesis of petroselinic acid in coriander (2001), Plant Mol. Biol., 47, 507-518.
[Lai 2003] Lai, C.Y.; Cronan, J.E. beta-Ketoacyl-acyl carrier protein synthase III (FabH) is essential for bacterial fatty acid synthesis (2003), J. Biol. Chem., 278, 51494-51503.
[Salas 2005] Salas, J.J.; Martinez-Force, E.; Garces, R. Very long chain fatty acid synthesis in sunflower kernels (2005), J. Agric. Food Chem., 53, 2710-2716.
[Stephens 2007] Stephens, J.L.; Lee, S.H.; Paul, K.S.; Englund, P.T. Mitochondrial fatty acid synthesis in Trypanosoma brucei (2007), J. Biol. Chem., 282, 4427-4436.
[Doan 2011] Doan, T.; Kim, J.; Mac, Q.; Chung, C.; Sampath, N.; Kim, J.; Ahn, Y.; Kang, L. Crystallization and preliminary X-ray crystallographic analysis of beta-ketoacyl-ACP synthase I (XoFabB) from Xanthomonas oryzae pv. oryzae (2011), Acta Crystallogr. Sect. F, 67, 1548-1550.
[Yuan 2015a] Yuan, Y.; Liang, Y.; Li, B.; Zheng, Y.; Luo, X.; Dongdong, L. Cloning and function characterization of a beta-ketoacyl-acyl-ACP synthase I from coconut (Cocos nucifera L.) endosperm (2015), Plant Mol. Biol. Rep., 33, 1131-1140.
[Ding 2015] Ding, W.; Lin, L.; Zhang, B.; Xiang, X.; Wu, J.; Pan, Z.; Zhu, S. OsKASI, a beta-ketoacyl-[acyl carrier protein] synthase I, is involved in root development in rice (Oryza sativa L.) (2015), Planta, 242, 203-213.
[Jayaraman 2019] Jayaraman, M.; Rajendra, S.; Ramadas, K. Structural insight into conformational dynamics of non-active site mutations in KasA A Mycobacterium tuberculosis target protein (2019), Gene, 720, 144082 .
[Xiong 2017] Xiong, W.; Wei, Q.; Wu, P.; Zhang, S.; Li, J.; Chen, Y.; Li, M.; Jiang, H.; Wu, G. Molecular cloning and characterization of two beta-ketoacyl-acyl carrier protein synthase I genes from Jatropha curcas L. (2017), J. Plant Physiol., 214, 152-160 .
[Yuan 2015b] Yuan, Y.; Liang, Y.; Li, B.; Zheng, Y.; Luo, X.; Dongdong, L. Cloning and function characterization of a beta-ketoacyl-acyl-ACP synthase I from coconut (Cocos nucifera L.) endosperm (2015), Plant Mol. Biol. Rep., 33, 1131-1140 .
[Patterson 2020] Patterson, E.I.; Nanson, J.D.; Abendroth, J.; Bryan, C.; Sankaran, B.; Myler, P.J.; Forwood, J.K. Structural characterization of beta-ketoacyl ACP synthase I bound to platencin and fragment screening molecules at two substrate binding sites (2020), Proteins, 88, 47-56 .